CDP-diacylglycerol(2-) (Homo sapiens): relations recorded in Recon X
The pairs below are inferred automatically from reactions and complexes. Any citations are for those, not for the pair itself.

CDP-diacylglycerol(2-) is produced from 1-phosphatidyl-1D-myo-inositol(1-) [PMID 2425833]; CTP(4-) [PMID 3718705, 8380172, 9407135]; cytidine 5'-monophosphate(2-) [PMID 2425833]; phosphatidate(2-) [PMID 3718705, 8380172, 9407135].
CDP-diacylglycerol(2-) is used to produce 1-phosphatidyl-1D-myo-inositol(1-) [PMID 2425833, 9407135]; cardiolipin [PMID 10799718, 16547353, 16678169]; cytidine 5'-monophosphate(2-) [PMID 2425833, 9407135, 10799718, 14702039, 16547353, 16678169].
CDP-diacylglycerol(2-) reacts with myo-inositol [PMID 2425833, 9407135]; phosphatidylglycerol(1-) [PMID 10799718]; sn-glycerol 3-phosphate(2-) [PMID 10799718, 14702039].